4,5-dimethoxy-2-nitrobenzyl-8-bromo-cAMP
Rattus norvegicus, Comparative Toxicogenomics Database, MeSH C099977

4,5-dimethoxy-2-nitrobenzyl-8-bromo-cAMP results in decreased secretion of protein:
- Tnf (PMID 12423672)
